TBC1D2B (TBC1 domain family, member 2B)
Signalling relations curated in SPIKE. Organism: Homo sapiens.

- Interacts with: GABARAP [PMID 20562859]; GABARAPL1 [PMID 20562859]; GABARAPL2 [PMID 20562859]